Type: peptide, approved drug

Targets:
- coagulation factor V [F5] (inhibitor, inhibition, selective; human; Antithrombotic effect thought to occur via inhibition of factors Va and VIIIa; PMID 11463021, 11714212)
- coagulation factor VIII [F8] (inhibitor, inhibition, selective; human; Antithrombotic effect thought to occur via inhibition of factors Va and VIIIa; PMID 11463021, 11714212)

Ligand: drotrecogin alfa